EC 3.1.4.45: N-acetylglucosamine-1-phosphodiester alpha-N-acetylglucosaminidase (BRENDA) (part 1 of 2)
Reaction: glycoprotein N-acetyl-D-glucosaminyl-phospho-D-mannose + H2O = N-acetyl-D-glucosamine + glycoprotein phospho-D-mannose
Class: Hydrolases > Acting on ester bonds > Phosphoric-diester hydrolases
Synonyms: alpha-N-acetylglucosaminylphosphodiesterase, phosphodiester glycosidase, lysosomal alpha-N-acetyl-glucosaminidase, alpha-N-acetyl-D-glucosamine-1-phosphodiester acetamidodeoxyglucohydrolase, phosphodiester alpha-GlcNAcase, N-acetylglucosamine-1-phosphodiester N-acetylglucosaminidase, alpha-N-acetylglucosaminyl phosphodiesterase, lysosomal alpha-N-acetylglucosaminidase, alpha-N-acetyl-D-glucosamine-1-phosphodiester N-acetylglucosaminidase, 2-acetamido-2-deoxy-alpha-D-glucose 1-phosphodiester acetamidodeoxyglucohydrolase, UCE, mannose 6-phosphate-uncovering enzyme, NAGLU, mannose 6-phosphate uncovering enzyme, GH89, GlcNAc-1-phosphodiester-N-acetylglucosaminidase, uncovering enzyme, BACOVA_00430, GlcNAc-1-phosphodiester alpha-N-acetylglucosaminidase

Protein in Homo sapiens: NAGPA (Q9UK23) [Kornfeld 1999]; studied in [Page 1996, Lee 1995, Gheesling Mullis 1994a, Ben-Yoseph 1986, Waheed 1981b, Do 2002, Lee 2002, Rohrer 2001, Nair 2005, Chavez 2007, Das 2013, He 2013]; soluble form where transmembrane and cytoplasmic domains were replaced with the HPC4 epitope [Wei 2005]; gene NAGPA, two splice forms [Lee 2011]
Natural substrates and products in Homo sapiens: glycoprotein N-acetyl-D-glucosaminyl-phospho-D-mannose + H2O -> N-acetyl-D-glucosamine + glycoprotein phospho-D-mannose (removes a covering N-acetylglucosamine from the mannose 6-phosphate recognition marker on lysosomal acid hydrolases) [Do 2002]; additional information; comment, then products: catalyzes the second step in the formation of the mannose 6-phosphate recognition marker on lysosomal enzyme oligosaccharides (not stated) [Lee 2002]; glycoprotein N-acetyl-D-glucosaminyl-phospho-D-mannose + H2O -> N-acetyl-D-glucosamine + glycoprotein phospho-D-mannose (catalyzes a crucial step in lysosomal biogenesis, removes a covering N-acetylglucosamine from the mannose 6-phosphate recognition marker on lysosomal hydrolases) [Rohrer 2001]; removal of the GlcNAc moiety in the trans Golgi network to generate a phosphomonoester, second step of the post-translational modification of lysosomal enzymes with Man-6-P [Chavez 2007]; D-mannose 6-phosphate phosphodiesters are converted to phosphomonoester [Lee 2011]; N-[6-O-(N-acetyl-alpha-D-glucosaminyl)phospho-alpha-D-mannosyl]-[alpha-L-iduronidase]-L-asparagine + H2O -> N-acetyl-D-glucosamine + N-[6-phospho-alpha-D-mannosyl]-[alpha-L-iduronidase]-L-asparagine [He 2013]
Substrates and products in Homo sapiens: methyl 6-O-(N-acetyl-alpha-D-glucosaminyl)phospho-alpha-D-mannose + H2O -> N-acetyl-D-glucosamine + methyl alpha-D-mannose 6-phosphate [Kornfeld 1999, Page 1996, Lee 1995, Gheesling Mullis 1994a, Do 2002, Lee 2002]; N-acetyl-alpha-D-glucosamine 1-phosphate -> N-acetyl-D-glucosamine + phosphate [Page 1996]; N-[6-O-(N-acetyl-alpha-D-glucosaminyl)phospho-alpha-D-mannosyl]-[uteroferrin]-L-asparagine + H2O -> N-acetyl-D-glucosamine + N-[6-phospho-alpha-D-mannosyl]-[uteroferrin]-L-asparagine [Page 1996]; UDP-N-acetyl-alpha-D-glucosamine + H2O -> N-acetyl-D-glucosamine + UDP [Page 1996, Lee 1995, Gheesling Mullis 1994a]; UDP-N-acetyl-D-glucosamine + H2O -> UDP + N-acetyl-D-glucosamine [Lee 1995, Do 2002]; 6-O-(N-acetyl-alpha-D-glucosaminyl)phosphono-D-mannopyranose + H2O -> N-acetyl-D-glucosamine + 6-O-phosphono-D-mannopyranose [Do 2002]; glycoprotein N-acetyl-D-glucosaminyl-phospho-D-mannose + H2O -> N-acetyl-D-glucosamine + glycoprotein phospho-D-mannose [Lee 2002]; catalyzes the second step in the formation of the mannose 6-phosphate recognition marker on lysosomal enzyme oligosaccharides; products: (not stated) [Lee 2002]; glycoprotein N-acetyl-D-glucosaminyl-phospho-D-mannose + H2O -> N-acetyl-D-glucosamine + glycoprotein phospho-D-mannose (removes a covering N-acetylglucosamine from the mannose 6-phosphate recognition marker on lysosomal hydrolases) [Rohrer 2001]; 6-O-(N-acetyl-alpha-D-glucosaminyl)phospho-D-mannose + H2O -> N-acetyl-D-glucosamine + D-mannose 6-phosphate [Das 2013]; methyl 6-O-(N-acetyl-alpha-D-glucosaminyl)phospho-alpha-D-mannose + H2O -> N-acetyl-D-glucosamine + methyl alpha-D-mannose 6-phosphate (low activity) [Das 2013]; N-[6-O-(N-acetyl-alpha-D-glucosaminyl)phospho-alpha-D-mannosyl]-[alpha-L-iduronidase]-L-asparagine + H2O -> N-acetyl-D-glucosamine + N-[6-phospho-alpha-D-mannosyl]-[alpha-L-iduronidase]-L-asparagine (the enzyme is also active on alpha-L-iduronidase that is recombinantly expressed in transgenic Arabidopsis thaliana seeds) [He 2013]
Activators (+) in Homo sapiens: furin (UCE is synthesized as an inactive proenzyme that is specifically activated by the endoprotease furin) [Do 2002]
Inhibitors (-) in Homo sapiens: acetoamino-deoxycastanospermine [Page 1996]; Cu2+ (reduces activity by 30-40%) [Page 1996]; Hg2+ (reduces activity by 30-40%) [Page 1996]; N-acetylglucosamine [Page 1996, Lee 1995, Gheesling Mullis 1994a]; N-acetylglucosamine phosphate [Page 1996, Lee 1995, Gheesling Mullis 1994a]; Zn2+ (inhibits by 50%) [Page 1996, Lee 1995]; CdSO4 (inhibits activity by 20%) [Lee 1995]; CuSO4 [Lee 1995]; diphosphate [Lee 1995]; FeCl2 [Lee 1995]; FeCl3 [Lee 1995]; mannose-6-phosphate [Lee 1995]; PO43- [Lee 1995, Gheesling Mullis 1994a]; UDP-GlcNAc [Lee 1995, Gheesling Mullis 1994a]; CdSO4 [Gheesling Mullis 1994a]; dithiothreitol (10 mM 15 min at 37°C inhibits activity by 90%) [Gheesling Mullis 1994a]; D-glucosamine 6-phosphate [Das 2013]; D-glucose 1-phosphate [Das 2013]; D-glucose 6-phosphate [Das 2013]; D-mannose 1-phosphate [Das 2013]; D-mannose 6-phosphate [Das 2013]; GDP-mannose [Das 2013]; N-acetyl-L-galactosamine [Das 2013]; N-acetyl-L-glucosamine [Das 2013]; N-acetyl-L-glucosamine 1-phosphate [Das 2013]; N-acetyl-L-mannosamine [Das 2013]; phosphate [Das 2013]; UDP-galactose [Das 2013]; UDP-glucose [Das 2013]; UDP-N-acetyl-galactosamine [Das 2013]; UDP-N-acetyl-glucosamine [Das 2013]
KM in Homo sapiens: 0.4 mM for methyl 6-O-(N-acetyl-alpha-D-glucosaminyl)phospho-alpha-D-mannose (full length enzyme) [Kornfeld 1999]; 0.43 mM for methyl 6-O-(N-acetyl-alpha-D-glucosaminyl)phospho-alpha-D-mannose (delta 102-bp variant) [Kornfeld 1999]; 0.04 mM for N-[6-O-(N-acetyl-alpha-D-glucosaminyl)phospho-alpha-D-mannosyl]-[uteroferrin]-L-asparagine [Page 1996]; 0.76 mM for methyl 6-O-(N-acetyl-alpha-D-glucosaminyl)phospho-alpha-D-mannose [Page 1996]; 0.78 mM for UDP-GlcNAc [Page 1996]; 31 mM for N-acetylglucosamine-phosphate [Page 1996]; 0.45 mM for methyl 6-O-(N-acetyl-alpha-D-glucosaminyl)phospho-alpha-D-mannose [Lee 1995]; 0.94 mM for UDP-GlcNAc [Lee 1995]
Specific activity in Homo sapiens: 15000 µmol/min/mg (purified enzyme) [Lee 1995]; 4.2 µmol/min/mg (recombinant UCE expressed in CHO-K1 cells) [Do 2002]; 4.75 µmol/min/mg (recombinant UCE expressed in Sf9 insect cells) [Do 2002]
Function in Homo sapiens: malfunction (fibroblasts of individuals with persistent stuttering have decreased enzyme activity, the stuttering phenotype is presumed to arise from neuron dysfunction, overview) [Lee 2011]; metabolism (the enzyme is a Golgi enzyme that mediates the second step in the synthesis of the D-mannose 6-phosphate lysosomal targeting signal on acid hydrolases) [Lee 2011]; evolution (the enzyme is a member of the DUF2233-domain protein family) [Das 2013]; the crystal structure of the BACOVA_00430 protein from Bacteroides ovatus is used to model the luminal portion of human enzyme. The Cys51-Cys221 disulfide bond is not absolutely essential for folding or enzyme activity [Das 2013]; physiological function (the enzyme is is involved in targeting of lysosomal enzymes) [Das 2013]; physiological function (most lysosomal enzymes including alpha-L-iduronidase require a mannose 6-phosphate tag for efficient uptake and lysosomal delivery in human cells. In mammalian cells, the mannose 6-phosphate tag is generated by the sequential action of two enzymes: UDP-GlcNAc:lysosomal enzyme N-acetylglucosamine-1-phosphotransferase, also known as GlcNAc-1-phosphotransferase, and N-acetylglucosamine 1-phosphodiester alpha-N-acetylglucosaminidase, i.e. the uncovering enzyme) [He 2013]
Localisation in Homo sapiens: Golgi membrane (mainly localized to the trans-Golgi network, cycles between the network and the plasma membrane, type I transmembrane glycoprotein, containing a 24-amino acid signal sequence, a luminal domain of 423 residues, a 27-residue transmembrane region and a 41-residue cytoplasmic tail) [Do 2002]; plasma membrane (mainly localized to the trans-Golgi network and cycles between the network and plasma membrane) [Do 2002]; soluble (recombinant UCE expressed in CHO-K1 cells and in Sf9 insect cells) [Do 2002]; Golgi membrane with a transmembrane segment and a 41-residue cytoplasmic tail, resides primarily in the trans-Golgi network and cycles constitutively between the network and the plasma membrane, regulation of enzyme trafficking by multiple signals, e.g. the 486-YAYHPLQE-493 motif, which is recognized at several sorting sites and facilitates exit from the trans-Golgi network [Lee 2002]; plasma membrane resides primarily in the trans-Golgi network and cycles between the network and the plasma membrane, UCE is endocytosed via clathrin-coated vesicles [Lee 2002]; Golgi membrane (resides in the trans-Golgi network and cycles between the network and plasma membrane, type I membrane-spanning glycoprotein with a single 27-residue transmembrane domain and a 41-residue cytoplasmic tail) [Rohrer 2001]; plasma membrane (resides in the trans-Golgi network and cycles between the network and plasma membrane) [Rohrer 2001]; Golgi apparatus (in tubulovesicular regions of the trans-Golgi network and in clathrin-coated trans Golgi network vesicles and buds, GFP-fusion protein expressed in HeLa cells, localization of mutants E502stop and Y488A/Q492A/E502stop like wild-type) [Nair 2005]; plasma membrane (mutants Y488A/Q492A/E493A/E502stop, Y488A/M494A/N495A/E502stop, Y488A/G496A/E497A/E502stop, Y488A/P498A/L499A/E502stop, Y488A/E493A/E502stop) [Nair 2005]; Golgi membrane (UCE is a type I homotetrameric transmembrane glycoprotein that is mainly localized to the trans-Golgi network. The signal sequence is excised in the endoplasmic reticulum and upon folding, the catalytically inactive protein is transported to the trans-Golgi network where it is activated by furin cleavage of the prosequence) [Lee 2011]; Golgi membrane (a transmembrane enzyme) [Das 2013]
Source tissue in Homo sapiens: brain [Kornfeld 1999]; liver [Kornfeld 1999]; lymphoblast [Page 1996]; serum [Lee 1995]; skin fibroblast [Lee 1995]; placenta [Waheed 1981b]; L-cell (mouse WT 1-38 L-cells expressing human wild-type UCE) [Do 2002]; LoVo cell (derived from a lymph node metastasis of a human colon adenocarcinoma, CCL-229, extremely low UCE activity due to a lack of the activating endoprotease furin, addition of furin restores UCE activity) [Do 2002]; brain (especially splicing isoform 2) [Lee 2011]; commercial preparation (soluble enzyme) [He 2013]
Post-translational modification in Homo sapiens: glycoprotein (glycoprotein, N-glycosylated, contains sialic acid) [Kornfeld 1999]; glycoprotein [Do 2002, Lee 2011, Das 2013]; proteolytic modification (UCE is synthesized as an inactive proenzyme that is activated by the endoprotease furin, which is localized in the trans-Golgi network and cleaves an RARLPR/D sequence to release a 24-amino acid propiece) [Do 2002]; glycoprotein (UCE is core glycosylated as it enters the endoplasmic reticulum, traverses the Golgi apparatus where the oligosaccahide is processed to a complex-type structure) [Rohrer 2001]; sialoprotein (addition of sialic acid in the trans-Golgi network) [Rohrer 2001]; glycoprotein (N-linked glycosylation of Asn159, Asn165, Asn247 and Asn317 determined by PNGase F treatment and MS analysis, soluble form) [Wei 2005]; proteolytic modification (the human uncovering enzyme is synthesized as a proenzyme that is activated by the endoprotease furin in the trans-Golgi network) [He 2013]
Variants in Homo sapiens: Y488A (mutation in the 488YHPL internalization signal present in the cytoplasmic tail, mutant UCE accumulates on the cell surface) [Do 2002]; H510stop mutant with 7% of total enzyme activity on the cell surface at steady state compared with 1-3% of wild-type activity, kinetics of internalization [Lee 2002]; M494stop mutant without increased cell surface expression [Lee 2002]; Y486A mutated residue is required for efficient return of the enzyme from endosomes to the trans-Golgi network, mutant UCE is internalized normally but accumulates on the cell surface, 26-36% of activity on the cell surface compared with 1-3% of wild-type activity, because of increased recycling to the plasma membrane, kinetics of internalization [Lee 2002]; Y486stop mutant with 16% of total enzyme activity on the cell surface at steady state compared with 1-3% of wild-type activity, kinetics of internalization [Lee 2002]; Y488A mutant with 63% of total enzyme activity on the cell surface at steady state compared with 1-3% of wild-type activity, kinetics of internalization [Lee 2002]; H510stop (mutant of the cytosolic tail disrupting the NPF endocytosis motif) [Rohrer 2001]; Y488A (mutant of the cytosolic tail disrupting the tyrosine-based endocytosis motif) [Rohrer 2001]; soluble form lacking residues 1-49, transmembrane and cytoplasmic domains are replaced by the HPC4 epitope [Wei 2005]; E502stop (similar localization to the trans Golgi network as the wild-type, lumenal domain of UCE was replaced with monomeric GFP) [Nair 2005]; Y488A/E493A/E502stop (localized to a large extent to the cell surface, lumenal domain of UCE was replaced with monomeric GFP) [Nair 2005]; Y488A/E502stop (localized to a large extent to the cell surface, lumenal domain of UCE was replaced with monomeric GFP) [Nair 2005]; Y488A/G496A/E497A/E502stop (localized to a large extent to the cell surface, lumenal domain of UCE was replaced with monomeric GFP) [Nair 2005]; Y488A/M494A/E502stop (localization shows endosome pattern, not at the cell surface, lumenal domain of UCE was replaced with monomeric GFP) [Nair 2005]; Y488A/M494A/N495A/E502stop (intermediate phenotype, localized to the cell surface and to the trans Golgi network, lumenal domain of UCE was replaced with monomeric GFP) [Nair 2005]; Y488A/N495A/E502stop (localization shows endosome pattern, not at the cell surface, lumenal domain of UCE was replaced with monomeric GFP) [Nair 2005]; Y488A/P498A/L499A/E502stop (localized to a large extent to the cell surface, lumenal domain of UCE was replaced with monomeric GFP) [Nair 2005]
Variants in Homo sapiens: Y488A/Q492A/E493A/E502stop (intermediate phenotype, localized to the cell surface and to the trans Golgi network, lumenal domain of UCE was replaced with monomeric GFP) [Nair 2005]; Y488A/Q492A/E493A/M494A/N495A/E502stop (localization shows endosome pattern and localized to the Golgi, lumenal domain of UCE was replaced with monomeric GFP) [Nair 2005]; Y488A/Q492A/E502stop (similar localization to the trans Golgi network as the wild-type, lumenal domain of UCE was replaced with monomeric GFP) [Nair 2005]; F513S (naturally occuring Phe513SerfsX113 frameshift mutation that adds 113 amino acids to the C-terminus of the cytoplasmic tail of the protein including a VWLL sequence, causing rapid degradation via the proteasomal system) [Lee 2011]; H84Q (naturally occuring mutation that impairs folding and in addition, decreases the specific activity of the enzyme, to about half the relative specific activity of wild-type enzyme, but folds sufficiently to traffic to the Golgi) [Lee 2011]; R328C (naturally occuring mutation that impairs folding in the endoplasmic reticulum, resulting in degradation of a significant portion by the proteasomal system. The mutation leads to lower cellular UCE activity, and might be involved in persistent stuttering phenomena. The R328C mutant forms oligomers with the wild-type enzyme) [Lee 2011]; C115X (site-directed mutagenesis, the mutation greatly impairs folding of the enzyme, the mutant is retained in the endoplasmic reticulum) [Das 2013]; C132X (site-directed mutagenesis, the mutation greatly impairs folding of the enzyme, the mutant is retained in the endoplasmic reticulum) [Das 2013]; C221L (site-directed mutagenesis, the mutation leads to loss of enzymatic activity) [Das 2013]; C51M (site-directed mutagenesis, the mutant shows 65% of wild-type activity) [Das 2013]; C51M/C221L (site-directed mutagenesis, the mutant folds adequately and is trafficked to the Golgi where it is cleaved by furin, the mutant shows only 9.7% of wild-type activity) [Das 2013]; N137A (site-directed mutagenesis, the mutant shows 11% of wild-type activity) [Das 2013]; N281A (site-directed mutagenesis, the mutant is recombinantly expressed but retained in the endoplasmic reticulum) [Das 2013]; Q225H (site-directed mutagenesis, exchange of the human residue for the residue of protein BACOVA_00430 from Bacteroides ovatus, the mutant shows 5.8% of wild-type activity) [Das 2013]; R247A (site-directed mutagenesis, the mutant shows 87% of wild-type activity) [Das 2013]
Variants in Homo sapiens: T227R (site-directed mutagenesis, exchange of the human residue for the residue of protein BACOVA_00430 from Bacteroides ovatus, the mutant shows 0.1% of wild-type activity) [Das 2013]; T320A (site-directed mutagenesis, the mutant shows 43% of wild-type activity) [Das 2013]; V318A (site-directed mutagenesis, the mutant is recombinantly expressed but retained in the endoplasmic reticulum) [Das 2013]; V322A (site-directed mutagenesis, the mutant shows 67% of wild-type activity) [Das 2013]; generation of the enzyme in soluble form for conducting the in vitro phosphorylation of purified recombinant lysosomal enzymes [He 2013]
Subunits in Homo sapiens: tetramer (alpha4, 4 * 69000, gel filtration and reducing SDS-PAGE) [Kornfeld 1999]; tetramer (composed of two disulfide-linked homodimers) [Do 2002]; homotetramer [Lee 2002, Lee 2011]; x * 80000, sialylated UCE, SDS-PAGE [Rohrer 2001]
Molecular weight in Homo sapiens: 69000 Da (brain, reducing SDS-PAGE) [Kornfeld 1999]; 77000 Da (liver, reducing SDS-PAGE) [Kornfeld 1999]; 118000 Da (serum) [Kornfeld 1999]; 114000 Da (lymphoblasts, nonreducing SDS-PAGE) [Page 1996]; 69000 Da [Gheesling Mullis 1994a]; 129000 Da (radiation inactivation, placenta) [Ben-Yoseph 1986]; 156000 Da (radiation inactivation, skin fibroblast) [Ben-Yoseph 1986]; 80000 Da (x * 80000, sialylated UCE, SDS-PAGE) [Rohrer 2001]; 1885 Da, peptides of amino acid position 80 to 84 and 268 to 274, determined by LC/ESI-MS/MS analysis, soluble form [Wei 2005]; 2797 Da, peptide of amino acid position 159 to 183, determined by MALDI-TOF and by LC/MS, soluble form [Wei 2005]; 2878 Da, peptide of amino acid position 331 to 355, determined by LC/MS, soluble form [Wei 2005]; 2925 Da, peptide of amino acid position 305 to 355, determined by MALDI-TOF and by LC/MS, soluble form [Wei 2005]; 3124 Da, peptides of amino acid position 54 to 69 and 94 to 108, determined by LC/ESI-MS/MS analysis, soluble form [Wei 2005]; 3230 Da, peptides of amino acid position 1 to 4 and 159 to 182, determined by LC/ESI-MS/MS analysis, soluble form [Wei 2005]; 4023 Da, peptide of amino acid position 228 to 264, determined by MALDI-TOF and by LC/MS, soluble form [Wei 2005]; 4337 Da, peptides of amino acid position 228 to 264 and 265 to 267, determined by LC/ESI-MS/MS analysis, soluble form [Wei 2005]; 880 Da, peptide of amino acid position 369 to 376, determined by MALDI-TOF, soluble form [Wei 2005]
pH optimum in Homo sapiens: 7 [Page 1996]; 6.5 (UDP-GlcNAc) [Lee 1995]; 6.7 (GlcNAc-phosphomannose alpha-methyl) [Lee 1995]; 6.7 [Gheesling Mullis 1994a]; 7 (assay at) [Rohrer 2001]; 6.7 (assay at) [He 2013]
pH range in Homo sapiens: 6-9.5 (serum) [Lee 1995]
Temperature optimum in Homo sapiens: 37 °C (assay at) [Kornfeld 1999, Page 1996, Lee 1995, Gheesling Mullis 1994a, Ben-Yoseph 1986, Waheed 1981b, Rohrer 2001, He 2013]
Thermal stability in Homo sapiens: 60 °C (stable for 10 min) [Page 1996]; 70 °C (activity diminished to 20% and 10%) [Page 1996]; 80 °C (activity diminished to 20% and 10%) [Page 1996]
Storage in Homo sapiens: 4°C, 1 month [Page 1996]
Cloning in Homo sapiens: expression in COS-cells [Kornfeld 1999]; expression in mouse L-cells, in CHO-K1 cells and in Sf9 insect cells [Do 2002]; wild-type and mutant UCE expression in mouse L-cells, expression of various green fluorescent protein-UCE fusion proteins in HeLa cells [Lee 2002]; expression in mouse L-cells, expression of UCE containing green fluorescent protein in place of the luminal domain in HeLa cells [Rohrer 2001]; expression of the soluble form in COS cells [Wei 2005]; expressed as GFP-fusion protein in HeLa cells [Nair 2005]; two splice forms, one of these isoforms lacks 102-base pairs corresponding to exon 8 of the 10 exons present in the genomic DNA and is predominantly expressed in brain. Expression of wild-type and mutant enzymes in HeLa cells [Lee 2011]; polymerase incomplete primer extension cloning method [Das 2013]
Purification in Homo sapiens: 499fold: recombinant UCE expressed in CHO-K1 cells, 1392fold: recombinant UCE expressed in Sf9 insect cells [Do 2002]; affinity chromatography on HPC4 monoclonal antibody column [Wei 2005]
Application in Homo sapiens: biotechnology (the uncovering enzyme is generated as soluble enzyme and so can be used to conduct the in vitro phosphorylation of purified recombinant lysosomal enzymes) [He 2013]
Names used in Homo sapiens: UCE (uncovering enzyme) [Do 2002, Rohrer 2001, Nair 2005]; mannose 6-phosphate-uncovering enzyme [Lee 2002]; UCE uncovering enzyme [Lee 2002]; 2-acetamido-2-deoxy-alpha-D-glucose 1-phosphodiester acetamidodeoxyglucohydrolase [Rohrer 2001]; alpha-N-acetyl-D-glucosamine-1-phosphodiester N-acetylglucosaminidase [Rohrer 2001]; alpha-N-acetylglucosaminyl phosphodiesterase [Rohrer 2001]; lysosomal alpha-N-acetylglucosaminidase [Rohrer 2001]; mannose 6-phosphate uncovering enzyme [Chavez 2007]; GlcNAc-1-phosphodiester-N-acetylglucosaminidase [Lee 2011]; UCE [Lee 2011, Das 2013]; uncovering enzyme [Lee 2011, Das 2013, He 2013]; GlcNAc-1-phosphodiester alpha-N-acetylglucosaminidase [He 2013]

Protein in Bos taurus: studied in [Kornfeld 1998, Gheesling Mullis 1994a, Gheesling Mullis 1994b]
Substrates and products in Bos taurus: methyl 6-O-(N-acetyl-alpha-D-glucosaminyl)phospho-alpha-D-mannose + H2O -> N-acetyl-D-glucosamine + methyl alpha-D-mannose 6-phosphate [Kornfeld 1998, Gheesling Mullis 1994a]; UDP-N-acetyl-alpha-D-glucosamine + H2O -> N-acetyl-D-glucosamine + UDP [Gheesling Mullis 1994a]; UDP-N-acetyl-D-glucosamine + H2O -> UDP + N-acetyl-D-glucosamine [Gheesling Mullis 1994a]
Inhibitors (-) in Bos taurus: CdSO4 (inhibits activity by 70%) [Gheesling Mullis 1994a]; dithiothreitol [Gheesling Mullis 1994a]; MgCl2 (inhibits activity by 30%) [Gheesling Mullis 1994a]; MnCl2 (inhibits activity by 30%) [Gheesling Mullis 1994a]; N-acetylglucosamine [Gheesling Mullis 1994a]; N-acetylglucosamine phosphate [Gheesling Mullis 1994a]; PO43- [Gheesling Mullis 1994a]; SDS (0.02% SDS inhibits activity by 14%) [Gheesling Mullis 1994a]; UDP-GlcNAc [Gheesling Mullis 1994a]
KM in Bos taurus: 0.49 mM for methyl 6-O-(N-acetyl-alpha-D-glucosaminyl)phospho-alpha-D-mannose [Kornfeld 1998]; 0.734 mM for UDP-GlcNAc [Gheesling Mullis 1994a]; 0.74 mM for methyl 6-O-(N-acetyl-alpha-D-glucosaminyl)phospho-alpha-D-mannose [Gheesling Mullis 1994a]
Localisation in Bos taurus: Golgi membrane (cis/medial golgi) [Gheesling Mullis 1994b]
Source tissue in Bos taurus: liver [Kornfeld 1998]; serum [Kornfeld 1998]
Post-translational modification in Bos taurus: glycoprotein [Kornfeld 1998]; glycoprotein (glycoprotein contains asparagine-linked oligosaccharides and sialic acid) [Gheesling Mullis 1994b]
Subunits in Bos taurus: tetramer (alpha4, 4 * 68000, reducing SDS-PAGE) [Kornfeld 1998]
Molecular weight in Bos taurus: 68000 Da (liver, reducing SDS-PAGE) [Kornfeld 1998]; 136000 Da (liver, nonreducing SDS-PAGE) [Kornfeld 1998]; 270000 Da (fetal calf serum, gel filtration) [Kornfeld 1998]; 272000 Da (liver, gel filtration) [Kornfeld 1998]; 69000 Da (fetal calf serum, reducing SDS-PAGE) [Gheesling Mullis 1994a]; 121000 Da (liver, nonreducing SDS-PAGE) [Gheesling Mullis 1994a]; 129000 Da (liver, nonreducing SDS-PAGE) [Gheesling Mullis 1994a, Gheesling Mullis 1994b]; 204600 Da (liver, Svedberg equation) [Gheesling Mullis 1994b]
pH optimum in Bos taurus: 6.7 [Gheesling Mullis 1994a]
pH range in Bos taurus: 6.5-9 (liver) [Gheesling Mullis 1994a]
Temperature optimum in Bos taurus: 37 °C (assay at) [Kornfeld 1998, Gheesling Mullis 1994a, Gheesling Mullis 1994b]
pH stability in Bos taurus: 4-10 (at pH 4, 54% of activity, at pH 10, 83% of activity) [Gheesling Mullis 1994a]
Thermal stability in Bos taurus: 50 °C (after 3 min 80% of activity) [Gheesling Mullis 1994a]; 75 °C (after 3 min only 7.6% activity) [Gheesling Mullis 1994a]
Storage in Bos taurus: -80°C, 20% glycerol, pH 7.4, 6 months [Kornfeld 1998]; -20°C, superose 6 eluate, 3 months [Gheesling Mullis 1994a]

Protein in Bacteroides ovatus: A7LRK2 (a human gut bacterium) [Das 2013]
Substrates and products in Bacteroides ovatus: 6-O-(N-acetyl-alpha-D-glucosaminyl)phospho-D-mannose + H2O -> N-acetyl-D-glucosamine + 6-phospho-D-mannose [Das 2013]; methyl 6-O-(N-acetyl-D-glucosaminyl)phospho-alpha D-mannose + H2O -> N-acetyl-D-glucosamine + methyl 6-phospho-alpha-D-mannopyranoside (low activity) [Das 2013]
Inhibitors (-) in Bacteroides ovatus: D-glucosamine 6-phosphate [Das 2013]; D-glucose 1-phosphate [Das 2013]; D-glucose 6-phosphate [Das 2013]; D-mannose 1-phosphate [Das 2013]; D-mannose 6-phosphate [Das 2013]; GDP-mannose [Das 2013]; N-acetyl-L-galactosamine [Das 2013]; N-acetyl-L-glucosamine [Das 2013]; N-acetyl-L-glucosamine 1-phosphate [Das 2013]; N-acetyl-L-mannosamine [Das 2013]; phosphate [Das 2013]; UDP-galactose [Das 2013]; UDP-glucose [Das 2013]; UDP-N-acetyl-galactosamine [Das 2013]; UDP-N-acetyl-glucosamine [Das 2013]
Function in Bacteroides ovatus: evolution (the enzyme is a member of the DUF2233-domain protein family. The most conserved residues are Asn130, His217, Arg219, Arg239, Asn268, Asp270, Gly271, Gly272, Gly273, Ser274, Arg303, and Val305. These residues are clustered on one side of the protein, and almost all have significant surface exposure. Of these, Asn268, Asp270, Gly271-273, and Ser274 are part of the highly conserved A(I/L)NLDGGGS(T/S/A)T motif present throughout the DUF2233 family and located in helix H7 and in the preceding loop between beta17 and H7 near the center of the conserved site) [Das 2013]; a sulfate ion is bound near Gly272-Gly273 of the GGGS sequence and anchored by conserved residues Arg239 and Arg303 and may represent the binding site for the phosphate moiety of the substrate. Asn130, Asp270, and Ser274 are potential catalytic residues [Das 2013]
Subunits in Bacteroides ovatus: monomer (SDS-PAGE and gel filtration) [Das 2013]
Crystal structure in Bacteroides ovatus: purified recombinant detagged wild-type and selenomethionine-labeled enzyme, sitting nanodroplet vapor diffusion method, mixing of 200 nl of 21 mg/ml protein in 20 mM HEPES, pH 8.0, 200 mM NaCl, 40 mM imidazole, and 1 mM TCEP, with 200 nl of reservoir solution containing 0.2 M Li2SO4, 30% PEG 4000, and 0.1 M Tris, pH 8.5, and equilibration against 0.05 ml of reservoir solution, 4°C, 10% v/v ethylene glycol as a cryoprotectant, X-ray diffraction structure determination and analysis at 1.80 A resolution, modeling, the crystal structure of the BACOVA_00430 protein from Bacteroides ovatus is used to model the luminal portion of the human enzyme N-acetylglucosamine-1-phosphodiester alpha-N-acetylglucosaminidase [Das 2013]
Cloning in Bacteroides ovatus: polymerase incomplete primer extension cloning method, recombinant expression of enzyme with TEV cleavage site and His6-tag in Escherichia coli as wild-type and selenomethionine-labeled enzyme [Das 2013]
Purification in Bacteroides ovatus: recombinant enzyme with TEV cleavage site and His6-tag by nickel affinity chromatography, tag cleavage by tobacco etch virus protease, another step of nickel affinity chromatography, and centrifugal ultrafiltration [Das 2013]
Names used in Bacteroides ovatus: BACOVA_00430 [Das 2013]

References:
[Kornfeld 1999] Kornfeld, R.; Bao, M.; Brewer, K.; Noll, C.; Canfield, W. Molecular cloning and functional expression of two splice forms of human N-acetylglucosamine-1-phosphodiester alpha-N-acetylglucosaminidase (1999), J. Biol. Chem., 274, 32778-32785.
[Kornfeld 1998] Kornfeld, R.; Bao, M.; Brewer, K.; Noll, C.; Canfield, W. Purification and multimeric structure of bovine N-acetylglucosamine-phosphodiester alpha-N-acetylglucosaminidase (1998), J. Biol. Chem., 273, 23203-23210.
[Page 1996] Page, T.; Zhao, K.W.; Tao, l.; Miller, A.L. Purification and characterization of human lymphoblast N-acetylglucosamine-1-phosphodiester alpha-N-acetylglucosaminidase (1996), Glycobiology, 6, 619-626.
[Lee 1995] Lee, J.K.; Pierce, M. Purification and characterization of human serum N-acetylgluosamine-1-phosphodiester alpha-N-acetylglucosaminidase (1995), Arch. Biochem. Biophys., 319, 413-425.
[Gheesling Mullis 1994a] Gheesling Mullis, K.; Huynh, M.; Kornfeld, R.H. Purification and kinetic parameters of bovine liver N-acetylglucosamine-1-phosphodiester alpha-N-acetylglucosaminidase (1994), J. Biol. Chem., 269, 1718-1726.
[Gheesling Mullis 1994b] Gheesling Mullis, K.; Kornfeld, R.H. Characterization and immunolocalisation of bovine N-acetylglucosamine-1-phosphodiester alpha-N-acetylglucosaminidase (1994), J. Biol. Chem., 269, 1727-1733.
[Ben-Yoseph 1986] Ben-Yoseph, Y.; Potier, M.; Pack, B.A.; Mitchell, D.A.; Melancon, S.B.; Nadler, H.L. Molecular size of N-acetylglucosaminylphosphotransferase and alpha-N-acetylglucosaminyl phosphodiesterase as determined in situ in Golgi membranes by radiation inactivation (1986), Biochem. J., 235, 883-886.
[Waheed 1981b] Waheed, A.; Hasilik, A.; von Figura, K. Processing of the phosphorylated recognition marker in lysosomal enzymes. Characterization and partial purification of a microsomal alpha-N-acetylglucosaminyl phosphodiesterase (1981), J. Biol. Chem., 256, 5717-5721.
[Do 2002] Do, H.; Lee, W.S.; Ghosh, P.; Hollowell, T.; Canfield, W.; Kornfeld, S. Human mannose 6-phosphate-uncovering enzyme is synthesized as a proenzyme that is activated by the endoprotease furin (2002), J. Biol. Chem., 277, 29737-29744.
[Lee 2002] Lee, W.S.; Rohrer, J.; Kornfeld, R.; Kornfeld, S. Multiple signals regulate trafficking of the mannose 6-phosphate-uncovering enzyme (2002), J. Biol. Chem., 277, 3544-3551.
[Rohrer 2001] Rohrer, J.; Kornfeld, R. Lysosomal hydrolase mannose 6-phosphate uncovering enzyme resides in the trans-Golgi network (2001), Mol. Biol. Cell, 12, 1623-1631.
[Wei 2005] Wei, Y.; Yen, T.Y.; Cai, J.; Trent, J.O.; Pierce, W.M.; Young, W.W., Jr. Structural features of the lysosomal hydrolase mannose 6-phosphate uncovering enzyme (2005), Glycoconj. J., 22, 13-19.
[Nair 2005] Nair, P.; Schaub, B.E.; Huang, K.; Chen, X.; Murphy, R.F.; Griffith, J.M.; Geuze, H.J.; Rohrer, J. Characterization of the TGN exit signal of the human mannose 6-phosphate uncovering enzyme (2005), J. Cell Sci., 118, 2949-2956.
[Chavez 2007] Chavez, C.A.; Bohnsack, R.N.; Kudo, M.; Gotschall, R.R.; Canfield, W.M.; Dahms, N.M. Domain 5 of the cation-independent mannose 6-phosphate receptor preferentially binds phosphodiesters (mannose 6-phosphate N-acetylglucosamine ester) (2007), Biochemistry, 46, 12604-12617.
[Lee 2011] Lee, W.S.; Kang, C.; Drayna, D.; Kornfeld, S. Analysis of mannose 6-phosphate uncovering enzyme mutations associated with persistent stuttering (2011), J. Biol. Chem., 286, 39786-39793.
[Das 2013] Das, D.; Lee, W.S.; Grant, J.C.; Chiu, H.J.; Farr, C.L.; Vance, J.; Klock, H.E.; Knuth, M.W.; Miller, M.D.; Elsliger, M.A.; Deacon, A.M.; Godzik, A.; Lesley, S.A.; Kornfeld, S.; Wilson, I.A. Structure and function of the DUF2233 domain in bacteria and in the human mannose 6-phosphate uncovering enzyme (2013), J. Biol. Chem., 288, 16789-16799.
[He 2013] He, X.; Pierce, O.; Haselhorst, T.; von Itzstein, M.; Kolarich, D.; Packer, N.H.; Gloster, T.M.; Vocadlo, D.J.; Qian, Y.; Brooks, D.; Kermode, A.R. Characterization and downstream mannose phosphorylation of human recombinant alpha-L-iduronidase produced in Arabidopsis complex glycan-deficient (cgl) seeds (2013), Plant Biotechnol. J., 11, 1034-1043.